SynGO synapse annotation of Chrnb2
Organism: Mus musculus
Type: Gene Ontology causal activity model
Rationale: Detection of nAchRs subunits in sub synaptic fractions of rodent striatal synaptosomes with Western Blot 22/11/2017 Pim - The authors mention enrichment of AZ, but I allow annotation to the less specific term presynaptic membrane to reflect the dirty nature of the preparation. - Based on the known transmembrane topology of the protein, the "integral component of ... membrane" term was chosen.. Experimental description: The animals used in this work were male Wistar rats (10-14 weeks old) and male C57BL/6 mice (10-12 weeks old) obtained from Charles River (Barcelona, Spain).
Gene products: Chrnb2

Annotated activities:
1. activity of Chrnb2 [cell fractionation, immunodetection assay, qualitative western immunoblotting: PMID 24607281]
   occurs in: presynaptic membrane (part of striatum) [PMID 24607281]